MNXR159407: 2-lysophosphatidylethanolamine O-acyl transferase (18:1(9Z)/20:5(5Z,8Z,11Z,14Z,17Z))

Reaction: Phosphatidylethanolamine(18:1(9Z)/20:5(5Z,8Z,11Z,14Z,17Z)) (MNXM1093883) + CoA (MNXM727276) = (5Z,8Z,11Z,14Z,17Z)-eicosapentaenoyl-CoA (MNXM1105681) + 1-Oleoylglycerophosphoethanolamine (Delta 9) (MNXM9584)
Not balanced or not checked.
Compounds:
- Phosphatidylethanolamine(18:1(9Z)/20:5(5Z,8Z,11Z,14Z,17Z)) (MNXM1093883; biggM:pe1819Z205n3)
- CoA (MNXM727276; chebi:57287), C21H32N7O16P3S, charge -4, SMILES CC(C)(COP(=O)([O-])OP(=O)([O-])OC[C@H]1O[C@@H](N2C=NC3=C2N=CN=C3N)[C@H](O)[C@@H]1OP(=O)([O-])[O-])[C@@H](O)C(=O)NCCC(=O)NCCS
- (5Z,8Z,11Z,14Z,17Z)-eicosapentaenoyl-CoA (MNXM1105681; chebi:73862), C41H60N7O17P3S, charge -4, SMILES CC/C=C\C/C=C\C/C=C\C/C=C\C/C=C\CCCC(=O)SCCNC(=O)CCNC(=O)[C@H](O)C(C)(C)COP(=O)([O-])OP(=O)([O-])OC[C@H]1O[C@@H](N2C=NC3=C2N=CN=C3N)[C@H](O)[C@@H]1OP(=O)([O-])[O-]
- 1-Oleoylglycerophosphoethanolamine (Delta 9) (MNXM9584; biggM:peole_hs), C23H46NO7P, charge 0, SMILES CCCCCCCC/C=C/CCCCCCCC(=O)OCC(O)COP(=O)(O)OCCN

The same reaction in each source database:
- BiGG LPEAT_OLE_EPA_sn2_c (2-lysophosphatidylethanolamine O-acyl transferase (18:1(9Z)/20:5(5Z,8Z,11Z,14Z,17Z))): Coenzyme A + Phosphatidylethanolamine(18:1(9Z)/20:5(5Z,8Z,11Z,14Z,17Z)) = Timnodonyl coenzyme A + 1-Acyl-sn-glycero-3-phosphoethanolamine (n-C18:1)
